Possible Drosophila melanogaster genes, matched automatically to the figure's text: hh, Gprk2, smo, Cir, dpp, ca, ptc

Caption: Multiple kinases-phosphatases mediated progressive Smo phosphorylations interpret morphogenic Hh signals in signal-receiving cells. In response to Hh concentration gradient, Drosophila Smo exhibits graded phosphorylation status, which correspondingly activates the expressions of a series of target genes, such as dpp and ptc, responding to low-to-intermediate threshold, or high threshold Hh signals, respectively. The transcription effector Ci is switched from a repressor form CiR to an activator form CiA, triggering the expression of Hh target genes. During these progressive Smo phosphorylations, PKA and CK1 sequentially phosphorylate Smo, which promotes Smo accumulation on plasma membrane and facilitates Smo further phosphorylations by Gprk2 and Gish, two kinases preferring the distribution near plasma membrane, to achieve maximal activation of Smo. It has been known that PP1 and PP2A respectively counteract with PKA and CK1 to modulate Smo phosphorylation status. However, the phosphatase against Gprk2 or Gish has not been identified yet
Paper: The emerging roles of phosphatases in Hedgehog pathway. Long Zhao, et al. Cell Commun Signal. 2017;15:35. PMC5607574, F3
Pathway figure: Multiple kinases-phosphatases mediated progressive Smo phosphorylations interpret morphogenic Hh signals in signal-receiving cells
